AChE inhibition and CYP2E1 activation leading to sensory peripheral neuropathy and mortality
Organism: Homo sapiens. WikiPathways WP5711.
Classified as: brain disease pathway

Molecular Adverse Outcome Pathway for AOP 450, " Inhibition of AChE and activation of CYP2E1 leading to sensory axonal peripheral neuropathy and mortality". Key Event nodes and the relationships between them are from AOP-Wiki RDF 97191db (2026-08-01); the green pathway nodes are the molecular pathways mapped to each Key Event and approved in the molAOP Builder (snapshot 2026-08-13).

How the pathway is wired (the order is not curated; it follows the arrows of the diagram):
1. KE12: Acetylcholinesterase (AchE) Inhibition is linked to [Biogenic amine synthesis]
2. KE12: Acetylcholinesterase (AchE) Inhibition -> KE1391: Activation of Cyp2E1
3. KE1391: Activation of Cyp2E1 is linked to [Oxidation by cytochrome P450]
4. KE1391: Activation of Cyp2E1 -> KE1392: Increase, Oxidative Stress
5. KE1392: Increase, Oxidative Stress is linked to [Oxidative damage response]
6. KE1392: Increase, Oxidative Stress is linked to [Oxidative stress response]
7. KE1392: Increase, Oxidative Stress is linked to [Molecular pathway for oxidative stress]
8. KE1392: Increase, Oxidative Stress -> KE352: N/A, Neurodegeneration
9. KE352: N/A, Neurodegeneration is linked to [Involvement of δ-secretase in neurodegenerative diseases]
10. KE352: N/A, Neurodegeneration -> KE618: Decreased, Neuronal network function in adult brain
11. KE618: Decreased, Neuronal network function in adult brain is linked to [Neuroinflammation and glutamatergic signaling]
12. KE618: Decreased, Neuronal network function in adult brain -> KE1583: Sensory axonal peripheral neuropathy
13. KE1583: Sensory axonal peripheral neuropathy -> KE351: Increased Mortality

Linked pathways: Involvement of δ-secretase in neurodegenerative diseases; Oxidation by cytochrome P450; Oxidative stress response; Molecular pathway for oxidative stress; Oxidative damage response; Neuroinflammation and glutamatergic signaling; Biogenic amine synthesis
Notes on components:
- [Involvement of δ-secretase in neurodegenerative diseases]: molAOP Builder mapping: medium confidence, other connection; assessment relationship=bidirectional, basis=known, specificity=includes, coverage=minor; approved 2026-08-11T12:42:38.002069
- [Oxidation by cytochrome P450]: molAOP Builder mapping: high confidence, causative connection; assessment relationship=causative, basis=known, specificity=includes, coverage=keysteps; approved 2026-08-10T10:40:47.735462
- [Oxidative stress response]: molAOP Builder mapping: high confidence, responsive connection; assessment relationship=None, basis=None, specificity=None, coverage=None; approved 2026-03-03T11:59:04.831564
- [Molecular pathway for oxidative stress]: molAOP Builder mapping: high confidence, other connection; assessment relationship=None, basis=None, specificity=None, coverage=None; approved 2026-03-03T08:48:52.213466
- [Oxidative damage response]: molAOP Builder mapping: high confidence, responsive connection; assessment relationship=responsive, basis=known, specificity=includes, coverage=minor; approved 2026-07-29T16:47:55.081287
- [Neuroinflammation and glutamatergic signaling]: molAOP Builder mapping: medium confidence, other connection; assessment relationship=bidirectional, basis=likely, specificity=includes, coverage=keysteps; approved 2026-08-11T12:39:10.445157
- [Biogenic amine synthesis]: molAOP Builder mapping: high confidence, causative connection; assessment relationship=causative, basis=known, specificity=includes, coverage=keysteps; approved 2026-07-29T17:32:12.662914
References:
- Martens M et al. (2022) Providing Adverse Outcome Pathways from the AOP-Wiki in a Semantic Web Format to Increase Usability and Accessibility of the Content Appl In Vitro Toxicol. PMID 35388368
- Martens M et al. (2018) Introducing WikiPathways as a Data-Source to Support Adverse Outcome Pathways for Regulatory Risk Assessment of Chemicals and Nanomaterials Front Genet. PMID 30622555